EC 6.3.4.B4: RCA (BRENDA)

Protein:
- Oryza sativa Japonica Group [Komatsu 1996]
- RCA (P93431); Oryza sativa Japonica Group [Chen 2010]
- RCA (P93431) (isoform RcaA1, isoforms RcaA1 and RcaA2 are 99% identical, the 47 kDa isoform RcaA1 having an additional 33 amino acids and a 5 amino acid substitution at the carboxyl terminus); Oryza sativa Japonica Group [Zhang 2000]

Localisation:
- chloroplast; Oryza sativa Japonica Group [Komatsu 1996, Zhang 2000]
- chloroplast (thylakoid membrane, enzyme shows a reversible association with the thylakoid membrane that is ATP and pH dependent. The amount of membrane-associated enzyme increases when the Rubisco activation state and the pH gradient across the thylakoid membrane decreases); Oryza sativa Japonica Group [Chen 2010]
- membrane (thylakoid membrane); Oryza sativa Japonica Group [Chen 2010]

Source tissue:
- not detected in root or etiolated seedling tissues; Oryza sativa Japonica Group [Zhang 2000]
- leaf; Oryza sativa Japonica Group [Komatsu 1996, Chen 2010]
- leaf (specifically detected in leaf. During leaf development, the abundance of Osrca mRNAs increases from the 7th to the 3rd leaf); Oryza sativa Japonica Group [Zhang 2000]
- seedling; Oryza sativa Japonica Group [Komatsu 1996]

Post-translational modification:
- phosphoprotein (growth of rice in the presence of 5 microM gibberellin A1 and addition of Ca 2+, Mg 2+, ATP into the reaction mixture stimulates phosphorylation); Oryza sativa Japonica Group [Komatsu 1996]

Subunits:
- x * 47000, SDS-PAGE and calculated from sequence; Oryza sativa Japonica Group [Zhang 2000]
- x * 47000, calculated from sequence, x * 43000 and x * 47000, SDS-PAGE; Oryza sativa Japonica Group [Komatsu 1996]

pI:
- 5.1 (calculated from sequence); Oryza sativa Japonica Group [Komatsu 1996]

Names used:
- RCA; Oryza sativa Japonica Group [Chen 2010]
- RcaA1; Oryza sativa Japonica Group [Zhang 2000]
- RcaA2; Oryza sativa Japonica Group [Zhang 2000]

References:
[Komatsu 1996] Komatsu, S.; Masuda, T.; Hirano, H. Rice gibberellin-binding phosphoprotein structurally related to ribulose-1,5-bisphosphate carboxylase/oxygenase activase (1996), FEBS Lett., 384, 167-171.
[Zhang 2000] Zhang, Z.; Komatsu, S. Molecular cloning and characterization of cDNAs encoding two isoforms of ribulose-1,5-bisphosphate carboxylase/oxygenase activase in rice (Oryza sativa L.) (2000), J. Biochem., 128, 383-389.
[Chen 2010] Chen, J.; Wang, P.; Mi, H.-L.; Chen, G.-Y.; Xu, D.-Q. Reversible association of ribulose-1, 5-bisphosphate carboxylase/oxygenase activase with the thylakoid membrane depends upon the ATP level and pH in rice without heat stress (2010), J. Exp. Bot., 61, 2939-50.